Pathway: L-arginine degradation via ADI pathway
Organism: Pseudomonas putida (Arthrobacter siderocapsulatus)

Class: Amino-acid degradation

Sub-pathway: carbamoyl phosphate from L-arginine
Step 1 of 2: Arginine deiminase, gene arcA, UniProt P41142, EC 3.5.3.6
  L-arginine + H2O = L-citrulline + NH4(+) [RHEA:19597]
  Regulation: Activated by Mg(2+) or Mn(2+) and strongly inhibited by Zn(2+).
  Location: Cytoplasm
Step 2 of 2: Ornithine carbamoyltransferase, catabolic, gene arcB, UniProt P11727, EC 2.1.3.3
  carbamoyl phosphate + L-ornithine = L-citrulline + phosphate + H(+) [RHEA:19513]
  Location: Cytoplasm
